Npy6r (MGI:MGI:1098590)
GO-CAM causal activity model. Organism: Mus musculus.

Annotated activities:
- Npy6r has neuropeptide Y receptor activity [direct assay: PMID 10698177]
- Npy6r has peptide YY receptor activity [direct assay: PMID 10698177]